Left side:
- 2,3-dioxo-L-gulonate [2,3-diketogulonate] (inside): CHEBI:57441; formula C6H7O7, charge -1; SMILES O=C([O-])C(=O)C(=O)[C@H](O)[C@@H](O)CO
- Na(+) [sodium(1+)] (inside): CHEBI:29101; formula Na, charge 1; SMILES [Na+]
Right side:
- 2,3-dioxo-L-gulonate [2,3-diketogulonate] (outside): CHEBI:57441; formula C6H7O7, charge -1; SMILES O=C([O-])C(=O)C(=O)[C@H](O)[C@@H](O)CO
- Na(+) [sodium(1+)] (outside): CHEBI:29101; formula Na, charge 1; SMILES [Na+]
Reaction SMILES (left to right): O=C([O-])C(=O)C(=O)[C@H](O)[C@@H](O)CO.[Na+]>>O=C([O-])C(=O)C(=O)[C@H](O)[C@@H](O)CO.[Na+]
Status: approved, transport across a membrane, chemically balanced.

Literature: PMID:16385129

These participants make up RHEA:28811: 2,3-dioxo-L-gulonate(in) + Na(+)(in) = 2,3-dioxo-L-gulonate(out) + Na(+)(out)
Cross-references: EcoCyc TRANS-RXN0-235; MetaCyc TRANS-RXN0-235
